A biochemical reaction

[Equation]
AMP + Sulfite + FAD <=> Adenylyl sulfate + FADH2

[Compounds]
- FAD (C00016, C27H33N9O15P2)
- AMP (C00020, C10H14N5O7P)
- Sulfite (C00094, H2SO3)
- Adenylyl sulfate (C00224, C10H14N5O10PS)
- FADH2 (C01352, C27H35N9O15P2)

[Substrate-product pairs]
- AMP / Adenylyl sulfate (RC00007)
- FAD / FADH2 (RC00126)
- Sulfite / Adenylyl sulfate (RC02862)

[Pathways]
- Sulfur metabolism (map00920)
- Metabolic pathways (map01100)
- Microbial metabolism in diverse environments (map01120)
- Sulfur cycle (map01320)

[Modules]
- Dissimilatory sulfate reduction, sulfate => H2S (M00596)

Name of this reaction: AMP,sulfite:acceptor oxidoreductase (adenosine-5'-phosphosulfate-forming)
KEGG reaction R08553

[Enzymes]
- adenylyl-sulfate reductase (EC 1.8.99.2)

[Orthologs]
- adenylylsulfate reductase, subunit A (aprA, K00394)
- adenylylsulfate reductase, subunit B (aprB, K00395)
